Pathway figure: The molecular players involved in angiogenesis signalling mediated by the interaction of VEGF-A with VEGFR-2
Paper: Tying the knot: The cystine signature and molecular-recognition processes of the vascular endothelial growth factor family of angiogenic cytokines. Shalini Iyer, et al. FEBS J. 2011 Nov;278(22):4304-4322. PMC3328748, F11
Text mining of the figure suggests these Homo sapiens genes: SHE, GRB2, RAF1
Text mining of the figure suggests these Mus musculus genes: She, Grb2, ras, Raf1

Caption: Schematic representation of the molecular players involved in angiogenesis signalling mediated by the interaction of VEGF-A with VEGFR-2 []. The text includes all the references that were used to make the figure. DAG, diacyly glycerol; eNOS, endothelial nitric oxide synthase; Grb2, growth factor receptor-bound protein 2; MEK, MAPK/ERK pathway; PKB, protein kinase B; Raf, rapidly accelerated fibrosarcoma; Ras, RAt sarcoma; Sos, son of sevenless.
